A pathway in Mus musculus.

How the pathway is wired:
- Igf1r:Insr complex leads to Insulin receptor substrates (Irs3:Shc3:Irs4:Gab1:Irs2:Irs1:Shc1:Shc2 complex)
- Insulin receptor substrates (Irs3:Shc3:Irs4:Gab1:Irs2:Irs1:Shc1:Shc2 complex) leads to Ras-MAPK signaling (Rac2:Hras1:Raf1:Sos1:Grb14:Rac1:Grb2:Grb10:Rrad:Sos2 complex)
- Insulin receptor substrates (Irs3:Shc3:Irs4:Gab1:Irs2:Irs1:Shc1:Shc2 complex) leads to PI 3-kinase (Pik3r3:Pik3r2:Pik3c2a:Pik3cd:Pik3r1:Pik3r4:Pik3c3:Pik3cg:Pik3ca:Pik3c2g:Pik3cb complex)
- Ras-MAPK signaling (Rac2:Hras1:Raf1:Sos1:Grb14:Rac1:Grb2:Grb10:Rrad:Sos2 complex) leads to MEK/MAP kinases (Mapk10:Map3k5:Map3k3:Mapk8:Map4k2:Map2k2:Mink1:Map3k2:Mapk9:Map2k3:Map3k14:Mapk4:Mapk13:Map2k5:Mapk11:Mapk6:Mapk3:Map4k4:Map4k5:Mapk7:Map3k4:Map3k7:Map2k6:Mapk1:Map3k1:Map3k10:Map2k7:Mapk12:Map3k6:Map2k1:Map3k13:Map4k3:Map3k9:Map3k12:Map2k4:Map3k8:Map3k11:Mapk14:Map4k1 complex)
- MEK/MAP kinases (Mapk10:Map3k5:Map3k3:Mapk8:Map4k2:Map2k2:Mink1:Map3k2:Mapk9:Map2k3:Map3k14:Mapk4:Mapk13:Map2k5:Mapk11:Mapk6:Mapk3:Map4k4:Map4k5:Mapk7:Map3k4:Map3k7:Map2k6:Mapk1:Map3k1:Map3k10:Map2k7:Mapk12:Map3k6:Map2k1:Map3k13:Map4k3:Map3k9:Map3k12:Map2k4:Map3k8:Map3k11:Mapk14:Map4k1 complex) leads to p90 Rsk kinases (Rps6ka1:Rps6ka3:Rps6ka5:Rps6ka2:Rps6ka6:Rps6ka4 complex)
- PI 3-kinase (Pik3r3:Pik3r2:Pik3c2a:Pik3cd:Pik3r1:Pik3r4:Pik3c3:Pik3cg:Pik3ca:Pik3c2g:Pik3cb complex) leads to PDK/Akt signaling (Akt2:Gsk3b:Sgk3:Sgk2:Gsk3a (H2bw2):Pdpk1:Akt1:Sgk1 complex)
- PDK/Akt signaling (Akt2:Gsk3b:Sgk3:Sgk2:Gsk3a (H2bw2):Pdpk1:Akt1:Sgk1 complex) inhibits Tsc2:Tsc1 complex
- PDK/Akt signaling (Akt2:Gsk3b:Sgk3:Sgk2:Gsk3a (H2bw2):Pdpk1:Akt1:Sgk1 complex) leads to Vesicular trafficking (Tbc1d4:Kif3a:Flot2:Stxbp4:Stxbp1:Stxbp2:Cbl:Ehd1:Rhoq:Stxbp3:Arf6:MGI:1345171 (Sh2b2):Flot1:Pscd3 (Cyth3):Kif5b:Myo1c:Rapgef1:Cblc:Stx4a:Snap25:Cblb:Arf1:Snx26 (Arhgap33):Vamp2:Crk:Rab4a:Ehd2:Rhoj:Cap1:Snap23:Sorbs1 complex)
- PDK/Akt signaling (Akt2:Gsk3b:Sgk3:Sgk2:Gsk3a (H2bw2):Pdpk1:Akt1:Sgk1 complex) leads to Transcriptional regulators & immediate early genes (Foxo1:Elk1:Fos:Jun:Srf:Foxo3a:Egr1 complex)
- Tsc2:Tsc1 complex inhibits Rheb
- Rheb leads to Frap1 (Mtor)
- Frap1 (Mtor) inhibits Insulin receptor substrates (Irs3:Shc3:Irs4:Gab1:Irs2:Irs1:Shc1:Shc2 complex)
- Frap1 (Mtor) leads to p70 S6 kinases (Rps6kb1:Rps6kb2 complex)
- Frap1 (Mtor) leads to Translation regulation (Eif4e:Eif4ebp1 complex)
- Vesicular trafficking (Tbc1d4:Kif3a:Flot2:Stxbp4:Stxbp1:Stxbp2:Cbl:Ehd1:Rhoq:Stxbp3:Arf6:MGI:1345171 (Sh2b2):Flot1:Pscd3 (Cyth3):Kif5b:Myo1c:Rapgef1:Cblc:Stx4a:Snap25:Cblb:Arf1:Snx26 (Arhgap33):Vamp2:Crk:Rab4a:Ehd2:Rhoj:Cap1:Snap23:Sorbs1 complex) leads to Glucose transport

Also drawn, without a connecting line: Metabolic regulation (Pfkm:Lipe:Gys1:Gys2:Ppp1cc:Pfkl:Gyg1 complex); Modulators of insulin action (Ptpn1:Socs3:Ptprf:Xbp1:Pten:Prkcd:Prkcb1:Prkch:Prkaa2:Inppl1:Prkcq:Socs1:Inpp4a:Ikbkb:Mapk8:Prkci:Ptpn11:Prkcz:Prkca:Prkaa1:Trib3:Enpp1 complex); Slc2a4; Slc2a1

Members (160): Pik3r3, Tbc1d4, Irs3, Kif3a, Flot2, Rps6ka1, Stxbp4, Stxbp1, Mapk10, Rac2, Ptpn1, Rps6ka3, Map3k5, Akt2, Rps6kb1, Map3k3, Foxo1, Stxbp2, Cbl, Elk1, Hras, Eif4e, Socs3, Ehd1, Mapk8, Ptprf, Map4k2, Rhoq, Fos, Xbp1, Map2k2, Pten, Mink1, Shc3, Stxbp3, Irs4, Arf6, Map3k2, Sh2b2, Mapk9, Tsc2, Raf1, Map2k3, Pik3r2, Flot1, Rps6ka5, Pfkm, Prkcd, Pik3c2a, Lipe, Eif4ebp1, Map3k14, Cyth3, Sos1, Prkcb, Mapk4, Grb14, Mapk13, Map2k5, Kif5b, Jun, Gys1, Myo1c, Rapgef1, Rac1, Mapk11, Pik3cd, Mapk6, Gsk3b, Grb2, Gab1, Prkch, Mapk3, Sgk3, Prkaa2, Pik3r1, Cblc, Rps6kb2, Gys2, Irs2, Pik3r4, Stx4a, Sgk2, Map4k4, Mtor, Snap25, Map4k5, Inppl1, Mapk7, Prkcq, Cblb, Socs1, Grb10, Map3k4, Arf1, Map3k7, Map2k6, Arhgap33, Vamp2, Irs1, Mapk1, Shc1, Crk, Inpp4a, Map3k1, Rab4a, H2bw2, Ikbkb, Map3k10, Pik3c3, Pik3cg, Ehd2, Tsc1, Rps6ka2, Shc2, Pdpk1, Pik3ca, Akt1, Map2k7, Rhoj, Cap1, Mapk12, Map3k6, Pik3c2g, Map2k1, Rps6ka6, Prkci, Ptpn11, Rrad, Map3k13, Prkcz, Pik3cb, Map4k3, Map3k9, Rheb, Ppp1cc, Map3k12, Srf, Foxo3, Snap23, Sos2, Rps6ka4, Prkca, Map2k4, Pfkl, Gyg1, Sorbs1, Prkaa1, Map3k8, Sgk1, Trib3, Map3k11, Mapk14, Map4k1, Egr1, Enpp1, Igf1r, Insr, Slc2a1, Slc2a4

This is the pathway: Insulin signaling
Organism: Mus musculus. WikiPathways WP65.
Classified as: insulin signaling pathway

Insulin signaling influences energy metabolism as well as growth. The presence of insulin signals the fed state, and this signal is passed via the AKT branch, which leads to the uptake of glucose from the blood. Other branches of the signal cascade lead to cell growth and differentiation.

Diagram labels: Tor signaling